Olfr133 (MGI:MGI:2177516)
Organism: Mus musculus
Type: Gene Ontology causal activity model

Annotated activities:
- Or2n1b acts causally upstream of or within G protein-coupled receptor signaling pathway [PMID 14611657]
- Or2n1b acts causally upstream of or within sensory perception of smell [PMID 14611657]
- Or2n1b has olfactory receptor activity [PMID 14611657]
Other statements:
- Or2n1b (located in membrane) [PMID 14611657]